# darA to yabC operon

Organism: Bacillus subtilis 168
Source: SubtiWiki

Genes in order:
1. darA (BSU_00290): c-di-AMP-binding PII-like protein
2. yaaR (BSU_00300): unknown
3. holB (BSU_00310): DNA polymerase III (delta subunit)
4. yaaT
5. yabA (BSU_00330): negative regulator of replication initiation
6. yabB
7. yazA (BSU_00350): unknown
8. yabC (BSU_00360): 16S rRNA methyltransferase
